Nicotinate metabolism (SBML model, repository idlip/cg-pipeline) (part 2 of 2)

Organism: Homo sapiens
Publication: PMID 14704851
Annotated as: Reactome R-HSA-196807, GO:0019674

Nicotinate (niacin) and nicotinamide are precursors of the coenzymes nicotinamide-adenine dinucleotide (NAD+) and nicotinamide-adenine dinucleotide phosphate (NADP+). When NAD+ and NADP+ are interchanged in a reaction with their reduced forms, NADH and NADPH respectively, they are important cofactors in several hundred redox reactions. Nicotinate is synthesized from 2-amino-3-carboxymuconate semialdehyde, an intermediate in the catabolism of the essential amino acid tryptophan (Magni et al. 2004).

3. NNMT transfers CH3 from SAM to NAM to form MNA: NAM [cytosol] [cytosol] + AdoMet [cytosol] [cytosol] => AdoHcy [cytosol] [cytosol] + MNA [cytosol] [cytosol]
   catalyst: NNMT [cytosol] [cytosol]
   Reactome R-HSA-5359451, GO:0008112, EC 2.1.1.1, PMID 8182091, PMID 8575745, PMID 24717514, PMID 17641676
   Nicotinamide N-methyltransferase (NNMT) is a cytosolic protein which catalyses the N-methylation of nicotinamide (NAM aka vitamin B3) and other pyridines (Aksoy et al. 1994, 1995). It is mainly expressed in the liver and to a lesser extent in the kidney, lung, skeletal muscle, placenta and heart. NAM is a precursor for NAD+, an important cofactor in cellular redox states and energy metabolism. NNMT methylates NAM using S-adenosylmethionine (SAM) as the methyl donor to form 1-methylnicotinamide (MNA). Kraus et al. found Nnmt expression is increased in white adipose tissue and liver of obese and diabetic mice. An Nnmt knockdown stategy could protect against diet-induced obesity by increasing cellular energy expenditure thus could be a target for treating obesity and type 2 diabetes (Kraus et
4. PTGIS, CYP8A1 isomerise PGH2 to PGI2: PGH2 [endoplasmic reticulum lumen] [endoplasmic reticulum lumen] => PGI2 [endoplasmic reticulum lumen] [endoplasmic reticulum lumen]
   catalyst: PTGIS,CYP8B1 [endoplasmic reticulum membrane] [endoplasmic reticulum membrane]
   Reactome R-HSA-76496, GO:0008116, EC 5.3.99.4, PMID 15115769, PMID 17641676
   Prostacyclin synthase (PTGIS) aka CYP8A1 mediates the isomerisation of prostaglandin H2 (PGH2) to prostaglandin I2 (PGI2) aka prostacyclin (Wada et al. 2004). This reaction is not coupled with any P450 reductase proteins nor consumes NADPH. Experiments on rats with thrombolytic models suggest endogenous MNA could be a stimulator of the COX2/PGI2 pathway and thus regulate an anti-thrombotic effect (Chlopicki et al. 2007).
5. NMRK1 phosphorylates NR to yield NMN: NR [cytosol] [cytosol] + ATP [cytosol] [cytosol] => H+ [cytosol] [cytosol] + NMN [cytosol] [cytosol] + ADP [cytosol] [cytosol]
   catalyst: NMRK1 [cytosol] [cytosol]
   Reactome R-HSA-8869633, GO:0050262, EC 2.7.1.22, PMID 15137942, PMID 21504897, PMID 8809081, PMID 19531469, PMID 17914902
   NMRK1 (nicotinamide riboside kinase 1) catalyzes the reaction of NR (N-ribosylnicotinamide) and ATP to yield NMN (beta-nicotinamide D-ribonucleotide), ADP, and H+. The enzyme is also active with GTP as a phosphate donor (not annotated here) (Bieganowsky and Brenner 2004; Sasiak and Saunders 1996; Tempel et al. 2007). The reaction is annotated with ATP(4-), the major ionized form of ATP at pH 7.2 (Stockbridge and Wolfenden 2009), as the phosphate donor. NMRK1 is a cytosolic enzyme (Nikiforov et al. 2011).
6. NT5E:Zn2+ hydrolyses NAD+: NAD+ [extracellular region] [extracellular region] + H2O [extracellular region] [extracellular region] => NMN [extracellular region] [extracellular region] + Pi [extracellular region] [extracellular region]
   catalyst: NT5E:Zn2+ dimer [plasma membrane] [plasma membrane]
   Reactome R-HSA-8940070, GO:0008253, EC 3.1.3.5, PMID 21933152, PMID 2129526, PMID 1637327
   5'-nucleotidase (NT5E, CD73) is able to hydrolyse extracellular nucleotides into membrane permeable nucleosides. It displays a broad specificity, acting on mono- or di-nucleotide nicotinamides and different adenosine phosphates, with maximal activity on 5'-adenosine monophosphate. Human NT5E can hydrolyse both NAD+ and NMN, suggesting a role in NAD metabolism (Garavaglia et al. 2012). NT5E is a glycolipid-anchored plasma membrane enzyme (Misumi et al. 1990) that is active in dimeric form and requires one zinc ion per subunit (Zimmermann 1992).
7. NMNAT2 transfers an adenylyl group from ATP to NMN to yield NAD+: NMN [cytosol] [cytosol] + ATP [cytosol] [cytosol] => PPi [cytosol] [cytosol] + NAD+ [cytosol] [cytosol]
   catalyst: NMNAT2:Mg2+ [Golgi membrane] [Golgi membrane]
   Reactome R-HSA-8939959, GO:0000309, EC 2.7.7.1, PMID 14516279, PMID 12359228, PMID 16118205, PMID 17402747
   NMNAT2 catalyzes the reaction of nicotinate D-ribonucleotide and ATP to form deamino-NAD+ (nicotinate adenine dinucleotide) and pyrophosphate (Sorci et al. 2007). The active form of the enzyme is a monomer in vitro; Mg2+ is required for activity (Raffaelli et al. 2002; Sorci et al. 2007). Although the predicted amino acid sequence of the enzyme lacks an obvious signal sequence or transmembrane domain (Yalowitz et al. 2004), recombinant FLAG-tagged protein expressed in HeLa cells localizes predominantly to the Golgi apparatus (Berger et al. 2005). Its localization within the Golgi apparatus is unknown and the annotation here is based on the plausible but speculative assumption that the enzyme is associated with the Gogi membrane and accessible from the cytosol. Immunostaining studies indica
8. BST1 hydrolyzes NAD+ to yield NAM and ADP-ribose: H2O [extracellular region] [extracellular region] + NAD+ [extracellular region] [extracellular region] => H+ [extracellular region] [extracellular region] + ADP-ribose [extracellular region] [extracellular region] + NAM [extracellular region] [extracellular region]
   catalyst: BST1 dimer [plasma membrane] [plasma membrane]
   Reactome R-HSA-8870346, GO:0061809, EC 3.2.2.6, PMID 11866528
   BST1 dimer associated with the plasma membrane catalyzes the hydrolysis of extracellular NAD+ to yield NAM and ADP-ribose (Yamamoto-Katayama et al. 2002).
9. PGG2 is reduced to PGH2 by PTGS2: PGG2 [endoplasmic reticulum lumen] [endoplasmic reticulum lumen] + hydrogen donor [endoplasmic reticulum lumen] [endoplasmic reticulum lumen] => PGH2 [endoplasmic reticulum lumen] [endoplasmic reticulum lumen] + hydrogen acceptor [endoplasmic reticulum lumen] [endoplasmic reticulum lumen] + H2O [endoplasmic reticulum lumen] [endoplasmic reticulum lumen]
   catalyst: PTGS2 dimer [endoplasmic reticulum membrane] [endoplasmic reticulum membrane]
   stimulator: MNA [cytosol] [cytosol]
   inhibitor: PTGS2 dimer:PTGS2 inhibitors [endoplasmic reticulum membrane] [endoplasmic reticulum membrane]
   Reactome R-HSA-2309773, GO:0004601, EC 1.11.1.7, PMID 4514999, PMID 1380156, PMID 9139685, PMID 7947975
   Prostaglandin G/H synthase 2 (PTGS2) exhibits a dual catalytic activity, a cyclooxygenase and a peroxidase. The peroxidase function converts prostaglandin G2 (PGG2) to prostaglandin H2 (PGH2) via a two-electron reduction (Hamberg et al. 1973, Hla and Neilson 1992, Swinney et al. 1997, Barnett et al. 1994).
10. CARKD dehydrates S-NAD(P)HX to NADPH: S-NADPHX [mitochondrial matrix] [mitochondrial matrix] + ATP [mitochondrial matrix] [mitochondrial matrix] => NADPH [mitochondrial matrix] [mitochondrial matrix] + ADP [mitochondrial matrix] [mitochondrial matrix] + 3 H+ [mitochondrial matrix] [mitochondrial matrix] + Pi [mitochondrial matrix] [mitochondrial matrix]
   catalyst: CARKD [mitochondrial matrix] [mitochondrial matrix]
   Reactome R-HSA-6806967, GO:0047453, EC 4.2.1.93, PMID 21994945
   Human ATP-dependent (S)-NAD(P)H-hydrate dehydratase (CARKD) is thought to catalyze the dehydration, and thus repair, of the S-form of NAD(P)HX, a damaged form of NAD(P)H that is a result of enzymatic or heat-dependent hydration. The human event is deduced on the basis of evidence from mouse experiments (Marbaix et al. 2011).
11. NADK:Zn2+ tetramer phosphorylates NAD+ to NADP+: ATP [cytosol] [cytosol] + NAD+ [cytosol] [cytosol] => NADP+ [cytosol] [cytosol] + ADP [cytosol] [cytosol]
   catalyst: NADK:Zn2+ tetramer [cytosol] [cytosol]
   Reactome R-HSA-197198, GO:0003951, EC 2.7.1.23, PMID 11594753
   Cytosolic NAD+ kinase (NADK) catalyses the transfer of a phosphate group from ATP to NAD+, forming NADP+. This is the only way to generate NADP+ in all living organisms. NADK is tetrameric and requires one divalent metal such as Zn2+ per subunit to function correctly (Lerner et al. 2004).
12. APOA1BP dimer epimerises R-NAD(P)HX to S-NAD(P)HX: R-NADPHX [mitochondrial matrix] [mitochondrial matrix] => S-NADPHX [mitochondrial matrix] [mitochondrial matrix]
   catalyst: APOA1BP dimer [mitochondrial matrix] [mitochondrial matrix]
   Reactome R-HSA-6806966, GO:0052857, EC 5.1.99.6, PMID 11991719, PMID 21994945
   NAD(P)H-hydrate epimerase (APOA1BP) is a homodimeric protein located in the mitochondrion (Ritter et al. 2002). Mammalian APOA1BP is able to mediate the epimerisation of the R-form of NAD(P)HX, a damaged form of NAD(P)H that is a result of enzymatic or heat-dependent hydration (Marbaix et al. 2011). This is a prerequisite for the S-specific NAD(P)H-hydrate dehydratase to allow the repair of both epimers of NAD(P)HX.
13. NMRK2 phosphorylates NR to yield NMN: NR [cytosol] [cytosol] + ATP [cytosol] [cytosol] => H+ [cytosol] [cytosol] + NMN [cytosol] [cytosol] + ADP [cytosol] [cytosol]
   catalyst: NMRK2 [cytosol] [cytosol]
   Reactome R-HSA-8869627, GO:0050262, EC 2.7.1.22, PMID 15137942, PMID 10613898, PMID 21504897, PMID 19531469, PMID 17914902
   NMRK2 (nicotinamide riboside kinase 2) catalyzes the reaction of NR (N-ribosylnicotinamide) and ATP to yield NMN (beta-nicotinamide D-ribonucleotide), ADP, and H+ (Bieganowsky and Brenner 2004; Tempel et al. 2007). The reaction is annotated with ATP(4-), the major ionized form of ATP at pH 7.2 (Stockbridge and Wolfenden 2009), as the phosphate donor. NMRK2 is a cytosolic enzyme (Nikiforov et al. 2011), localized predominantly in myocytes (Li et al. 1999).
14. NUDT12 hydrolyses NADH to NMNH: NADH [peroxisomal matrix] [peroxisomal matrix] + H2O [peroxisomal matrix] [peroxisomal matrix] + AMP [peroxisomal matrix] [peroxisomal matrix] => 2 H+ [peroxisomal matrix] [peroxisomal matrix] + NMNH [peroxisomal matrix] [peroxisomal matrix]
   catalyst: NUDT12 [peroxisomal matrix] [peroxisomal matrix]
   Reactome R-HSA-6809287, GO:0035529, EC 3.6.1.22, PMID 12790796
   The human nudix hydrolase peroxisomal NADH pyrophosphatase (NUDT12) shows in vitro hydrolase activity towards NAD(P)H, NAD(P)+, ADP-ribose and diadenosine triphosphate. Like other NADH diphosphatases of the Nudix family, NUDT12 has a marked substrate preference for reduced nicotinamide nucleotides. It can hydrolyse NAD(H) to the nicotinamide mononucleotide NMN(H) and may act to regulate the concentration of peroxisomal nicotinamide nucleotide cofactors required for oxidative metabolism here (Abdelraheim et al. 2003).
15. NMRK2 phosphorylates NAR to yield NAMN: NAR [cytosol] [cytosol] + ATP [cytosol] [cytosol] => H+ [cytosol] [cytosol] + ADP [cytosol] [cytosol] + NAMN [cytosol] [cytosol]
   catalyst: NMRK2 [cytosol] [cytosol]
   Reactome R-HSA-8869607, GO:0061769, PMID 10613898, PMID 21504897, PMID 19531469, PMID 17914902
   NMRK2 (nicotinamide riboside kinase 2) catalyzes the reaction of NAR (N-ribosylnicotinate) and ATP to yield NAMN (beta-nicotinate D-ribonucleotide), ADP, and H+ (Tempel et al. 2007). The reaction is annotated with ATP(4-), the major ionized form of ATP at pH 7.2 (Stockbridge and Wolfenden 2009), as the phosphate donor. NMRK2 is a cytosolic enzyme (Nikiforov et al. 2011), localized predominantly in myocytes (Li et al. 1999).
16. CD38 hydrolyses NAD+ to NAM and ADP-ribose: H2O [extracellular region] [extracellular region] + NAD+ [extracellular region] [extracellular region] => H+ [extracellular region] [extracellular region] + ADP-ribose [extracellular region] [extracellular region] + NAM [extracellular region] [extracellular region]
   catalyst: CD38 [plasma membrane] [plasma membrane]
   Reactome R-HSA-8938076, GO:0061809, EC 3.2.2.6, PMID 16690024, PMID 8527488, PMID 10331643, PMID 22822066
   ADP-ribosyl cyclase/cyclic ADP-ribose hydrolase 1 (CD38) is a multifunctional enzyme that can catalyse the hydrolysis of NAD+ to form linear ADP-ribose (ADP-D-ribose) and/or cyclization of NAD+ forming cyclic ADP-ribose (cADPR) via a two-step enzymatic reaction. The first common step involves the cleavage of the nicotinamide group of NAD+. The reaction intermediate can either be hydrolysed to form ADP-D-ribose or cyclized to form cADPR (Lee et al. 1995, Moreschi et al. 2006). CD38 can also produce nicotinic acid adenine dinucleotide phosphate (NAADP) (Lee et al. 1999). Both cADPR and NAADP are established second messengers for mobilising intracellular Ca2+ stores (Lee 2012). The reaction annotated here describes the hydrolysis of NAD+ to form ADP-D-ribose.
17. NADK2 dimer phosphorylates NAD+ to NADP+: NAD+ [mitochondrial matrix] [mitochondrial matrix] + ATP [mitochondrial matrix] [mitochondrial matrix] => ADP [mitochondrial matrix] [mitochondrial matrix] + NADP+ [mitochondrial matrix] [mitochondrial matrix] + 2 H+ [mitochondrial matrix] [mitochondrial matrix]
   catalyst: NADK2 dimer [mitochondrial matrix] [mitochondrial matrix]
   Reactome R-HSA-8955030, GO:0003951, EC 2.7.1.23, PMID 23212377, PMID 24847004
   NAD kinase is the sole NADP(+) biosynthetic enzyme. A cytosolic form of NAD kinase is already characterised but recently, a mitochondrial form has been found to exist. Mitochondrial NAD kinase 2 (NADK2 aka C5orf33, MNADK, NADKD1) uses ATP to phosphorylate NAD+ to NADP+ (Ohashi et al. 2012). NADK2 is ubiquitously expressed and is more abundant than its cytosolic counterpart. Defects in NADK2 can cause 2,4-dienoyl-CoA reductase deficiency (DECRD), a rare, autosomal recessive, inborn error of polyunsaturated fatty acids and lysine metabolism, resulting in mitochondrial dysfunction (Houten et al. 2014).
18. NMNAT2 transfers an adenylyl group from ATP to NAMN to yield NAAD: ATP [cytosol] [cytosol] + NAMN [cytosol] [cytosol] => PPi [cytosol] [cytosol] + NAAD [cytosol] [cytosol]
   catalyst: NMNAT2:Mg2+ [Golgi membrane] [Golgi membrane]
   Reactome R-HSA-197235, GO:0004515, EC 2.7.7.18, PMID 14516279, PMID 12359228, PMID 16118205, PMID 17402747
   NMNAT2 catalyzes the reaction of nicotinate D-ribonucleotide and ATP to form deamino-NAD+ (nicotinate adenine dinucleotide) and pyrophosphate (Sorci et al. 2007). The active form of the enzyme is a monomer in vitro; Mg2+ is required for activity (Raffaelli et al. 2002; Sorci et al. 2007). Although the predicted amino acid sequence of the enzyme lacks an obvious signal sequence or transmembrane domain (Yalowitz et al. 2004), recombinant FLAG-tagged protein expressed in HeLa cells localizes predominantly to the Golgi apparatus (Berger et al. 2005). Its localization within the Golgi apparatus is unknown and the annotation here is based on the plausible but speculative assumption that the enzyme is associated with the Gogi membrane and accessible from the cytosol. Immunostaining studies indica
19. NAMPT transfers PRIB to NAM to form NAMN: PRPP [cytosol] [cytosol] + NAM [cytosol] [cytosol] => PPi [cytosol] [cytosol] + NAMN [cytosol] [cytosol]
   catalyst: NAMPT [cytosol] [cytosol]
   Reactome R-HSA-197250, GO:0047280, EC 2.4.2.12, PMID 8289818
   Nicotinamide phosphoribosyltransferase (NamPRT) catalyzes the condensation of nicotinamide with 5- phosphoribosyl-1-pyrophosphate to yield nicotinamide D-ribonucleotide (NMN), an intermediate in the biosynthesis of NAD. It is the rate limiting component in the mammalian NAD biosynthesis pathway.
20. RNLS:FAD oxidises dh-beta-NAD to NAD+: dh-beta-NAD [extracellular region] [extracellular region] + H+ [extracellular region] [extracellular region] + O2 [extracellular region] [extracellular region] => NAD+ [extracellular region] [extracellular region] + H2O2 [extracellular region] [extracellular region]
   catalyst: RNLS:FAD [extracellular region] [extracellular region]
   Reactome R-HSA-8956458, GO:0016651, EC 1.6, PMID 21699903, PMID 25531177
   Renalase (RNLS) is a flavoprotein that is secreted by the kidney and circulates in blood from where it can regulate blood pressure, regulate sodium and phosphate excretion and display cardioprotectivity through a mechanism which is not understood to date. RNLS, using FAD as cofactor, can oxidise isomeric forms of beta-NAD(P)H that can arise either by nonspecific reduction of beta-NAD(P)+ or by tautomerisation of beta-NAD(P)H (Milani et al. 2011, Beaupre et al. 2015). These forms are 1,2- and 1,6-dihydroNAD(P) (dh-beta-NAD(P)) and are potent inhibitors of primary metabolism dehydrogenases. RNLS may thus play a role in eliminating these isomeric forms which threaten normal respiratory activity.
21. NAPRT1 dimer transfers PRIB to NCA to form NAMN: PRPP [cytosol] [cytosol] + H+ [cytosol] [cytosol] + NCA [cytosol] [cytosol] => PPi [cytosol] [cytosol] + NAMN [cytosol] [cytosol]
   catalyst: NAPRT1 dimer [cytosol] [cytosol]
   stimulator: Mg2+ [cytosol] [cytosol]
   Reactome R-HSA-197186, GO:0004516, EC 6.3.4.21, PMID 4349867, PMID 13563527, PMID 17604275
   Cytosolic nicotinate phosphoribosyltransferase (NaPRT) catalyzes the Mg++-dependent reaction of nicotinate and phosphoribosyl pyrophosphate to form nicotinate mononucleotide (NaMN, nicotinate D-ribonucleotide) and pyrophosphate. The active form of the enzyme is a homodimer (Preiss and Handler 1958; Niedel and Dietrich 1973; Hara et al. 2007).
22. QPRT transfers PRIB to QUIN to form NAMN: PRPP [cytosol] [cytosol] + 2 H+ [cytosol] [cytosol] + QUIN [cytosol] [cytosol] => CO2 [cytosol] [cytosol] + PPi [cytosol] [cytosol] + NAMN [cytosol] [cytosol]
   catalyst: QPRT [cytosol] [cytosol]
   Reactome R-HSA-197268, GO:0004514, EC 2.4.2.19, PMID 9473669
   The enzyme, nicotinate nucleotide pyrophosphorylase, is specific for quinolinate. Its activity is strictly dependent on Mg2+ ions being present. A phosphoribosyl group is transferred to quinolinate to form nicotinate D-ribonucleotide. This reaction represents another rate-limiting step of the pathway from tryptophan to NAD+.
23. NMNAT1 transfers an adenylyl group from ATP to NAMN to yield NAAD: ATP [nucleoplasm] [nucleoplasm] + NAMN [nucleoplasm] [nucleoplasm] => NAAD [nucleoplasm] [nucleoplasm] + PPi [nucleoplasm] [nucleoplasm]
   catalyst: 6xNMNAT1:6xZn2+ [nucleoplasm] [nucleoplasm]
   Reactome R-HSA-200512, GO:0004515, EC 2.7.7.18, PMID 16118205, PMID 17402747, PMID 11248244, PMID 11788603
   NMNAT1 catalyzes the reaction of nicotinate D-ribonucleotide and ATP to form deamino-NAD+ (nicotinate adenine dinucleotide) and pyrophosphate (Schweiger et al. 2001). The active form of the enzyme in vitro is a hexamer (Zhou et al. 2002), and its activity is substantially greater in the presence of Zn++ than of Mg++ (Sorci et al. 2007). The predicted amino acid sequence of the enzyme contains a nuclear localization domain and the protein is observed to localize to the nucleus (Schweiger et al. 2001; Berger et al. 2005).
24. SLC5A8 transports monocarboxylates from extracellular region to cytosol: monocarboxylates transported by SLC5A8 [extracellular region] [extracellular region] + 3 Na+ [extracellular region] [extracellular region] => 3 Na+ [cytosol] [cytosol] + monocarboxylates transported by SLC5A8 [cytosol] [cytosol]
   catalyst: SLC5A8 [plasma membrane] [plasma membrane]
   Reactome R-HSA-429749, GO:0008028, PMID 15090606, PMID 14966140
   The human tumour suppressor gene SLC5A8 encodes sodium-coupled monocarboxylate transporter 1, SMCT1 (also called AIT) and is abundantly expressed in the colon (Coady et al. 2004, Myauchi et al. 2004). When the human protein is expressed in Xenopus oocytes, it was found to transport small monocarboxylates and carboxylate drugs, co-transporting Na+ ions electrogenically (3 Na+ ions co-transported with 1 carboxylate).
25. NMRK1 phosphorylates NAR to yield NAMN: NAR [cytosol] [cytosol] + ATP [cytosol] [cytosol] => H+ [cytosol] [cytosol] + ADP [cytosol] [cytosol] + NAMN [cytosol] [cytosol]
   catalyst: NMRK1 [cytosol] [cytosol]
   Reactome R-HSA-8869606, GO:0061769, PMID 21504897, PMID 19531469, PMID 17914902
   NMRK1 (nicotinamide riboside kinase 1) catalyzes the reaction of NAR (N-ribosylnicotinate) and ATP to yield NAMN (beta-nicotinate D-ribonucleotide), ADP, and H+ (Tempel et al. 2007). The reaction is annotated with ATP(4-), the major ionized form of ATP at pH 7.2 (Stockbridge and Wolfenden 2009), as the phosphate donor. NMRK1 is a cytosolic enzyme (Nikiforov et al. 2011).
26. PARPs transfer ADP-D-ribose to proteins (poly(ADP-ribosyl)ation): (ADP-D-ribosyl)(n)-acceptor [cytosol] [cytosol] + NAD+ [cytosol] [cytosol] => (ADP-D-ribosyl)(n+1)-acceptor [cytosol] [cytosol] + NAM [cytosol] [cytosol]
   catalyst: PARPs [cytosol] [cytosol]
   Reactome R-HSA-8938073, GO:0003950, EC 2.4.2.30, PMID 22701565, PMID 15674325, PMID 23230272
   Poly (ADP-ribose) polymerases (PARPs) catalyse the poly(ADP-ribosyl)ation posttranslational modification of proteins. At least 18 human members share homology with the catalytic domain of the founding member, PARP1. PARPs cleave the glycosidic bond of NAD+ between nicotinamide (NAM) and ribose followed by the covalent modification of mainly glutamate residues on acceptor proteins with an ADP-ribosyl unit, with subsequent ADP-ribosyl unit additions linked by glycosidic ribose-ribose bonds. NAM can be utilised in the NAD+ regeneration process. Poly(ADP-ribosyl)ation is important in many biological processess including DNA repair, regulation of chromosome structure, transcriptional regulation, mitosis and apoptosis. PARPs can localise to either the cytosol or the nucleus. The cytosolic PARPs
27. NT5E:Zn2+ hydrolyses NMN: NMN [extracellular region] [extracellular region] + H2O [extracellular region] [extracellular region] => NRNAM [extracellular region] [extracellular region] + Pi [extracellular region] [extracellular region]
   catalyst: NT5E:Zn2+ dimer [plasma membrane] [plasma membrane]
   Reactome R-HSA-8940074, GO:0008253, EC 3.1.3.5, PMID 21933152, PMID 2129526, PMID 1637327
   5'-nucleotidase (NT5E, CD73) is able to hydrolyse extracellular nucleotides into membrane permeable nucleosides. It displays a broad specificity, acting on mono- or di-nucleotide nicotinamides and different adenosine phosphates, with maximal activity on 5'-adenosine monophosphate. Human NT5E can hydrolyse both NAD+ and NMN, suggesting a role in NAD metabolism (Garavaglia et al. 2012). NT5E is a glycolipid-anchored plasma membrane enzyme (Misumi et al. 1990) that is active in dimeric form and requires one zinc ion per subunit (Zimmermann 1992).
28. ACS transforms to QUIN non-enzymatically: ACS [cytosol] [cytosol] => QUIN [cytosol] [cytosol] + H2O [cytosol] [cytosol]
   Reactome R-HSA-197187, PMID 9473669
   Cytosolic 2-amino 3-carboxymuconate semialdehyde reacts non-enzymatically to form quinolinate and water (Fukuoka et al. 1998).
29. NADSYN1 hexamer amidates NAAD to NAD+: NAAD [cytosol] [cytosol] + ATP [cytosol] [cytosol] + L-Gln [cytosol] [cytosol] + H2O [cytosol] [cytosol] => PPi [cytosol] [cytosol] + AMP [cytosol] [cytosol] + L-Glu [cytosol] [cytosol] + NAD+ [cytosol] [cytosol]
   catalyst: NADSYN1 hexamer [cytosol] [cytosol]
   Reactome R-HSA-197271, GO:0003952, EC 6.3.5.1, PMID 12547821
   NAD synthases 1 and 2 (NADSYN1 and NADSYN2) catalyse the final step in the biosynthesis of NAD+, both in de novo synthesis and in the salvage pathway. The enzymes makes use of an amide donor in the reaction. NADSYNs exist as a homohexamers in the cytosol. The major difference between the two forms is that NADSYN1 appears to be glutamine-dependent whereas NADSYN2 is strictly ammonia-dependent (Hara et al. 2003).